EbgR regulon
Vibrio angustum S14, RegPrecise 3

Biological process: Galactosides utilization
Effector: Beta-galactosides
Regulator family: LacI
Regulator locus tag: VAS14_15119
Regulog: EbgR - Vibrionales
Regulator type: Transcription factor
Regulation mode: repressor
Size: 4 genes in 2 operons
Method: comparative genomics reconstruction; positions are relative to the first gene's start codon

Regulated operons:
- ebgR. Sites: AATATATTTATTATTATATTT at -162 (score 4.5); ATATTTATTATTATATTTTTT at -159 (score 4.6); AAAGTTTTTACTAAAAAAATT at -109 (score 5.7). Genes: ebgR (VAS14_15119): Evolved beta-D-galactosidase transcriptional repressor, LacI family.
- ebgA-ebgC-ygjI. Sites: AACGTTTTCACTAATTTATTT at -118 (score 4.3); ATTTATTTTAGTAAAACTTTT at -105 (score 6.1); AAAACTTTTACTAAAATCGTT at -93 (score 5.7). Genes: ebgA (VAS14_15114): Evolved beta-D-galactosidase, alpha subunit; ebgC (VAS14_15109): Evolved beta-D-galactosidase, beta subunit; ygjI (VAS14_15104): predicted beta-galactoside transporter, AAP family.
